enniatins
Rattus norvegicus, Comparative Toxicogenomics Database, MeSH C100264

Enniatins results in decreased expression of mRNA:
- Aifm1, Atg12, Atg3, Bcl2l11, Bnip3l, Casp3, Ccnb2, Ccng1, Cisd2, Cln8, Cxadr, Dctn6, Dnm1, Gabarapl1, Golph3, Malsu1, Map3k1, Mef2a, Mief1, Mpv17l, Mterf4, Ndufs4, Nrf1, Pam16, Ppp2cb, Rrm2b, Sh3glb1, Tfb2m, Timm21, Timm8b, Tmem11, Tnfsf10, Tomm5, Trmt10c, Tubb5, Ywhag (PMID 27163883)

Enniatins results in increased expression of mRNA:
- Ccnl2 (PMID 27163883)
